# aspirochlorine biosynthesis cytochrome P450 monooxygenase
KEGG ortholog K23322
Symbol: ACLO
EC: 1.-.-.-

Functional classification:
* KEGG Orthology (KO) > Not Included in Pathway or Brite > Unclassified: metabolism > Enzymes with EC numbers

References:
* Chankhamjon P et al. Biosynthesis of the halogenated mycotoxin aspirochlorine in koji mold involves a cryptic amino acid conversion. Angew Chem Int Ed Engl 53:13409-13 (2014) PMID:25302411
